Compound: SC-1271
KEGG compound C10969
Also called: 1-(4'-Chlorophenyl)-1,4-dihydro-4-oxo-5-propoxycinnoline-3-carboxylic acid

Properties
* Formula: C18H15ClN2O4
* Exact mass: 358.072
* Mol weight: 358.7757

Cross-references
* PubChem: 13152
* ChEBI: 8981
* NIKKAJI: J503.646A
